Reduced, Maturation inducing steroid receptor signalling, oocyte leads to Increased, cyclic adenosine monophosphate
Key event relationship 694, AOP-Wiki
Upstream event: Reduced, Maturation inducing steroid receptor signalling, oocyte
Downstream event: Increased, cyclic adenosine monophosphate

Part of:
- Cyclooxygenase inhibition leading to reproductive dysfunction via interference with meiotic prophase I /metaphase I transition (AOP 102)